MIEF2 (Smith-Magenis syndrome chromosome region, candidate 7)
Signalling relations curated in SPIKE. Organism: Homo sapiens.

Interacts with: RABAC1 (IP) [PMID 16713569]; UBQLN1 (IP) [PMID 16713569]; PSMF1 (IP) [PMID 16713569]; UBQLN4 (IP) [PMID 16713569]